Iron-Sulfur Cluster Biogenesis, Trafficking, and Signaling: Roles for CGFS Glutaredoxins and BolA Proteins
Iron-Sulfur Cluster Biogenesis, Trafficking, and Signaling: Roles for CGFS Glutaredoxins and BolA Proteins. Evan A. Talib, et al. Biochim Biophys Acta Mol Cell Res. ;1868(1):118847-118847. PMC7837452, F5

Diagram depicting the ISC pathway in yeast mitochondria highlighting the central role of Grx5 and the proposed roles of Bol1/Bol3 proteins. A [2Fe-2S] cluster is assembled on the scaffold protein Isu1 by the early ISC machinery, which is then delivered to the intermediate carrier protein Grx5. The chaperone/co-chaperone complex Jac1/Ssq1 is proposed to assist in release of the cluster from Isu1. Grx5 may deliver [2Fe-2S] clusters to apo targets in the mitochondria and is also required for formation of an unidentified sulfur-containing species (X-S) that exported to the cytosol. X-S is used by the CIA machinery for nuclear/cytosolic Fe-S cluster assembly and is required to relay the cellular iron status to iron-responsive transcription factors in the nucleus. In addition, Grx5 interacts with and transfers [2Fe-2S] clusters to the late ISC machinery, a complex composed of Isa1, Isa2, and Iba57, which then synthesizes [4Fe-4S] clusters via coupling of two [2Fe-2S] clusters. Nfu1, Ind1, Bol1, and Bol3 serve as targeting factors that interact with Grx5 and/or the late ISC machinery to deliver [4Fe-4S] clusters to specific apo acceptor proteins.

Automatic matches of the figure's words to Homo sapiens gene names (unchecked): XS, NFU1, IBA57
